slc12a2 (ZFIN:ZDB-GENE-040625-53)
GO-CAM causal activity model. Organism: Danio rerio.

Annotated activities:
- slc12a2 has chloride:monoatomic cation symporter activity [PMID 31367042]
- slc12a2 acts causally upstream of or within swim bladder inflation [PMID 19633174]
- slc12a2 acts causally upstream of or within ear development [PMID 9007244]
- slc12a2 acts causally upstream of or within inner ear morphogenesis [PMID 19633174]
Other statements:
- slc12a2 (located in basolateral plasma membrane) [PMID 19633174]